Reaction catalysed:
- 2 mono-beta-D-galactosyldiacylglycerol = acylmono-beta-D-galactosyldiacylglycerol + mono-beta-D-galactosylacylglycerol

This is EC 2.3.1.134, galactolipid O-acyltransferase.
Other names: galactolipid:galactolipid acyltransferase
Class: Transferases (EC 2.-.-.-) > Acyltransferases (EC 2.3.-.-) > Transferring groups other than amino-acyl groups (EC 2.3.1.-)
Comments:
- Di-D-galactosyldiacylglycerol can also act as acceptor.
